Reactions and enzymes of one metabolic pathway
- anthocyanin 5-O-glucoside 6'''-O-malonyltransferase (EC 2.3.1.172): malonyl-CoA + shisonin = CoA + 6'''-malonylshisonin
   note: anthocyanin 5-O-glucoside 6'''-O-malonyltransferase; natural substrates
   ids: KEGG R07910; MetaCyc RXN-8171; SABIO-RK 13601; BRENDA BS373745
- cyanidin 3-O-rutinoside 5-O-glucosyltransferase (EC 2.4.1.116); anthocyanidin 3-O-glucoside 5-O-glucosyltransferase (EC 2.4.1.298): UDP-glucose + cyanidin-3-O-glucoside = UDP + cyanidin-3,5-diglucoside
   note: natural substrates
   ids: KEGG R06546; MetaCyc RXN-8169; SABIO-RK 14342; BRENDA BS374820
-  (EC 2.4.1); anthocyanidin 3-O-glucoside 5-O-glucosyltransferase (EC 2.4.1.298): UDP-alpha-D-glucose + cyanidin 3-O-(6-O-(4-coumaroyl)-beta-D-glucoside) = UDP + cyanidin 3-O-(6-O-(4-coumaroyl)-beta-D-glucosyl)-5-O-beta-D-glucoside
   note: natural substrates
   ids: KEGG R06547; MetaCyc RXN-8205; BRENDA BS422092
-  (EC 2.3.1); anthocyanidin 3-O-glucoside 6''-O-acyltransferase (EC 2.3.1.215): 4-hydroxycinnamoyl-CoA + cyanidin 3,5-O-beta-D-diglucoside = CoA + cyanidin 3-O-[6-O-(4-hydroxycinnamoyl)-beta-D-glucosyl]-5-O-beta-D-glucoside
   note: anthocyanin 3-aromatic acyltransferase; natural substrates
   ids: KEGG R06545; MetaCyc RXN-8170; BRENDA BS422598
-  (EC 2.3.1); anthocyanidin 3-O-glucoside 6''-O-acyltransferase (EC 2.3.1.215): 4-hydroxycinnamoyl-CoA + cyanidin 3-O-beta-D-glucoside = CoA + cyanidin 3-O-[6-O-(4-hydroxycinnamoyl)-beta-D-glucoside]
   note: natural substrates
   ids: KEGG R06544; MetaCyc RXN-15327,RXN-8204; BRENDA BS422599
Gene names in square brackets are Swiss-Prot proteins with that EC number.

Pathway: shisonin biosynthesis (MetaCyc pathway; reactions matched in BKMS-react)